Cocaine (part 1 of 2)
Rattus norvegicus, Comparative Toxicogenomics Database, MeSH D003042

Cocaine affects the expression of mRNA:
- Aacs, Abcc3, Abcc5, Abcc9, Abcd4, Abhd14a, Abhd17a, Acan, Ackr2, Acsl5, Acy3, Adcy2, Adcy8, Adgre1, Adgrl1, Adgrl3, Adora2b, Agap2, Ak3, Akr1d1, Akr1e2, Akr7a3, Akt1, Amigo1, Amigo3, Ankrd54, Anxa7, Ap2b1, Ap5m1, Aph1a, Apold1, Arhgef1, Arhgef7, Armcx6, As3mt, Atg2b, Atg4b, Atp1a3, Atp5f1e, Atp5mc3, Atp5pb, Atp6v1d, Atxn1, Bambi, Basp1, Bcap31, Bcat1, Begain, Bhlhe40, Bmp2k, Bscl2, Bst1, Btg2, C1qtnf1, Cacnb3, Cald1, Calr, Camk2b, Cap2, Carm1, Carnmt1, Castor1, Ccdc174, Ccnd1, Ccnd3, Ccr2, Cct2, Cd276, Cd47, Cd74, Cdh16, Cdk18, Cdk5, Ceacam3, Chfr, Chn1, Chrm4, Ciao1, Ckmt1, Clcn7, Clec4f, Coil, Col15a1, Coq6, Cox5a, Cox6a1, Cox7b, Cox8a, Dusp5, Cplx1, Creb1, Crip2, Crtac1, Csad, Csn3, Ctdnep1, Ctnnb1, Ctrl, Cxxc5, Cyp26a1, Cyp3a23-3a1, Cyss, Dazap1, Dcaf8, Ddit3, Ddx50, Dhh, Dhx30, Dipk1b, Dlg4, Dnm1, Dnm2, Dnm3, Dpysl3, Drd4, Drd5, Dusp1, Dvl1, Dynll1, Eci2, Ednrb, Eef1a1, Eef1a2, Efcab3, Eftud2, Egr2, Egr3, Eif3b, Eif3e, Eif5a, Emc9, Etf1, Etfa, Eya2, Fam20c, Fbxo46, Fgf12, Fkbp1b, Fkbpl, Fndc5, Frs3, Fubp1, Fut8, Fzd6, Gabbr1, Gabrb3, Galk1, Galnt16, Tmem132a, Gclm (PMID 20187946)
- Gfap, Gid8, Gimap1, Gimap5, Gipc1, Glrx3, Gnb2, Gng12, Gp2, Gpr88, Gprasp1, Grin1, Grin2a, Grin2b, Grin2c, Grin2d, Grk2, Grk6, Grpr, Gzmm, Hand1, Hdac10, Higd1a, Hmga1, Homer1, Homer2, Homer3, Hpcal4, Hps1, Hsf1, Htr1d, Idh3a, Ier5, Ifrd1, Igf1r, Igsf8, Ikbkb, Il18bp, Il1a, Itgb5, Jag2, Jdp2, Junb, Jup, Kalrn, Katnb1, Kcnab1, Kcnb1, Kcnip3, Kcnj6, Khdrbs1, Kidins220, Kifc1, Klf4, Klf5, Klhdc3, Klhl12, Klk1b3, Kmt2e, Kpnb1, Krt15, Ldhb, Ldhd, Lims2, Lrrn1, Map1b, Map1lc3a, Map2, Map6, Mapk8ip3, Marcksl1, Mark1, Mat2a, Mettl26, Mff, Mgll, Mmp14, Mmp23, Mobp, Mras, Ms4a14, Msrb2, Mtfp1, Mtpn, Fam89b, Musk, Myg1, Myh9, Myom1, Nacc2, Napa, Napg, Narf, Ncan, Ncbp1, Ncf1, Ncoa3, Ndufv2, Necab2, Nefl, Nfkb2, Nfkbia, Nme7, Noa1, Nol12, Nono, Nprl3, Nrtn, Nup188, Nup88, Nupr1, Obscn, Ola1, Olfm1, Pabpc1, Paqr4, Parva, Pcdhgc3, Pdia3, Pdia4, Pdpk1, Pebp1, Per1, Pex11b, Pex2, Pfkl, Pgf, Pgr, Phkg2, Phlda3, Phlpp2, Pianp, Pim3, Pitpna, Pkm, Pla2g6, Plec, Plekha5, Plpp2, Plppr2, Plxnb2, Polr2f, Pomgnt1, Pou3f3, Ppp1r12a, Ppp2r2b, Ppp3ca, Ppp6c, Pqbp1, Prkce (PMID 20187946)
- Prpf19, Prrt1, Ptdss1, Ptov1, Ptpn3, Purb, Qprt, Qtrt1, R3hdm2, Rab14, Rab15, Rab31, Rac1, Rapgef4, Rasgrf1, Rasl2-9, Rbm12, Rbm14, Rbm26, Rbm42, Rdh10, Recql, Rell2, Retreg2, Rgs2, Rgs9, Rhog, Rhot2, Ring1, Rnf32, Rock2, Rpl10, Rpl19, Rpl32, Rpl36, Rpl6, Rps10, Rps16, RT1-Da, Rt1-ec2, Rtkn, Runx1, Ryr2, Ryr3, Sag, Sar1a, Sart1, Scn10a, Scyl1, Selenos, Septin2, Sertad1, Sgk1, Sh3gl1, Sike1, Sipa1l1, Slc12a1, Slc12a8, Slc14a1, Slc14a2, Slc1a4, Slc20a2, Slc23a1, Slc24a2, Slc26a4, Slc35b2, Slc39a11, Slc44a1, Slc4a3, Slc4a4, Slc5a3, Slc66a2, Slco1a8, Slk, Smtn, Snap91, Snapc2, Sncb, Snph, Snrnp200, Son, Sp1, Spag4, Sparcl1, Spred1, Sptbn2, Src, Ssb, Sstr1, Sstr2, Stat5b, Stk40, Stx1b, Stxbp1, Supt5h, Vamp7, Syn1, Syt1, Syt5, Tas2r121, Tacc1, Tarbp2, Tars1, Tax1bp3, Tbc1d14, Tbc1d20, Tcf4, Tead1, Tenm2, Tesk1, Tfip11, Thop1, Timm10b, Tjp2, Tmed9, Tmem184b, Tob2, Tpm3, Tpsg1, Trib1, Trim28, Trim3, Trmt10c, Trpc4ap, Tspyl1, Tssk2, Txn2, Txndc15, Ubr4, Ubtf, Uchl3, Ugt1a8, Uqcrh, Uxs1, Vat1, Vegfa, Vkorc1l1, Vom1r90, Vps4a, Vti1a, Wars1, Whrn, Xkr8, Yars2, Ybx1, Ybx3, Yif1a, Ywhah, Zbtb16, Zbtb18 (PMID 20187946)
- Zbtb22, Zdhhc8, Zfhx2, Zhx3, Zfp148, Zfp394 (PMID 20187946)
- Efna1, Efna2, Efna3, Efna4, Epha1, Epha2, Epha3, Epha4, Epha5, Epha7, Epha8, Ephb3, Ephb4, Ephb6, Sema3c, Sema3e, Sema3f, Sema4a, Sema4d, Sema4g, Sema5a, Sema5b, Sema7a (PMID 15691709)
- Adora1, Atp5pd, Cspg5, Gfra2, Grik1, Nr4a1, Ntrk2 (PMID 12358776)
- Arc, Cartpt, Egr1, Npy (PMID 17851536)
- Slc6a3, Slc6a4, Tac1 (PMID 11072100)
- Fosl1, Gsk3a (PMID 12117546)
- Gria1, Gria2 (PMID 12511956)
- Atf6 (PMID 23644055)
- Bdnf (PMID 16423334)
- Crh (PMID 11597771)
- Drd2 (PMID 12892653)
- Fadd (PMID 18580876)
- Fos (PMID 10521585)
- Fosb (PMID 20633205)
- Gjb1 (PMID 10510198)
- Gjd2 (PMID 16138316)
- Hcrt (PMID 18990547)
- Oprm1 (PMID 15950784)
- Pdyn (PMID 12128156)
- Rgs4 (PMID 17632279)

Cocaine results in increased expression of mRNA:
- Acvr1c, Aff4, Afmid, Alcam, Amh, Ap1ar, Aplnr, Appl1, Arhgap30, Arhgap5, Art5, Atad1, Ate1, Atrx, Bach1, Baz2b, Bhlhe22, Bmpr2, Btbd9, Catsper2, Ccdc127, Ccdc88a, Ccdc93, Ccn3, Cdc25a, Cisd2, Cnbd2, Cpne8, Crebbp, Crebrf, Cwf19l2, Ddx6, Eif1a, Eif1ax, Eif3a, Eif3c, Eif5b, Eif5b-ps1, Enah, Enc1, Epha4, Fbxl3, Fgd5, Fras1, Gabrb1, Galnt1, Gper1, Gria1, Grin2a, Grm5, Gucy1a1, Gucy1b1, Herc1, Hpcal4, Ift81, Irs3, Jakmip2, Kcnd3, Kcnj6, Kif3a, Lmo7, Lrrfip1, Lsamp, Mef2a, Megf10, Mmp23, Mr1, Mrpl17, Myo5a, Naa15, Nalf1, Nfu1, Nqo2, Nr2f2, Obsl1, Pa2g4, Pals1, Pbx1, Pcdh7, Pdcd11, Pex16, Pex5l, Pkd2l2, Plekha5, Plekha8, Plpp3, Pnma8b, Ppib, Prdm2, Prickle2, Prkcb, Prodh2, Prp2, Rab3c, Rai14, Ralgps2, Rcsd1, Rps6ka5, Rsbn1l, Rsph1, Runx1t1, Sbno1, Sdad1, Serpini1, Slc24a4, Slc4a4, Slitrk1, Smarca2, Sntg2, Spaca9, Spats2l, Synpo2l, Tfdp2, Tgfb2, Tmed5, Tmpo, Tyrp1, Usp7, Slc22a30, Zfp207, Zfp483 (PMID 17898221)
- Afp, Bag3, C3h11orf96, Cdkn1a, Cel, Chrne, Crem, Crhbp, Cryab, Ctrl, Dusp5, Egr2, Egr4, Gja5, Gnat1, Gpr3, Hpd, Hspa1b, Hspb1, Irs2, Lonrf3, Maff, Mia, Mmp9, Nfe2l3, Nr4a3, Nts, Pcsk1, Pdp1, Per1, Pkp2, Pla2r1, Plagl1, Pou3f1, Rasl11a, Reln, RT1-CE9-ps1, Scg2, Serpinf2, Snai3, Spry4, Srarp, Sstr2, Syt10, Vgf, Zfp93 (PMID 27899881)
- Atp1a3, Atp1b2, Bcl2l1, Bcl2l11, Casp2, Ccnl1, Ctnnd2, Cx3cl1, Faim2, Fgfr1, Gnb1, Grin2d, Grina, Grip2, Grk2, Grm7, Itpkb, Kcna6, Kcnj10, Map1a, Nf1, Prkcg, Rab3a, Scn2b, Slc32a1, Stx1b, Syp, Syt11, Syt3 (PMID 16076954)
- Efna5, Efnb1, Efnb2, Efnb3, Ephb1, Ephb2, Nrp1, Nrp2, Sema3b, Sema4b, Sema4c, Sema4f, Sema6a, Sema6b (PMID 15691709)
- Atf3, Atf4, Ddit3, Hspa5, Ppp1r15a, Xbp1 (PMID 23644055)
- Col1a1, Col3a1, Myh7, Nppa (PMID 9455993)
- Arc, Hmgcs1, Nr4a1 (PMID 12117546)
- Egr3, Sncaip, Syt4 (PMID 16459018)
- Cdk5, Cdk5r1 (PMID 11268215)
- Egr1, Junb (PMID 11860464)
- Grin1, Penk (PMID 12670717)
- Caly (PMID 20171207)
- Cd81 (PMID 11178868)
- Drd2 (PMID 15042275)
- Drd3 (PMID 16026479)
- Dusp8 (PMID 9813294)
- Fos (PMID 11160452)
- Fosb (PMID 11739600)
- Gabbr1 (PMID 11793422)
- Icam1 (PMID 10864098)
- Mir212 (PMID 20613834)
- Nacc1 (PMID 10934270)
- Pdyn (PMID 10971637)
- Rgs2 (PMID 10098858)
- Rgs4 (PMID 12270694)
- Tac1 (PMID 16395306)

Cocaine results in decreased expression of mRNA:
- Aadac, Adam19, Adat2, Adgrf1, Ambra1, Amn1, Anks1b, App, Arhgap9, Asap1, Atad5, Atp10a, Azgp1, Btk, C1qtnf4, C2cd3, Ca4, Ccdc73, Cd93, Cdc14b, Cfh, Chtf8, Cox20, Csf2ra, Cxcl9, Dab2ip, Ddr2, Dnmbp, Efcab3, Ehd2, Ess2, Fam78b, Fev, Flywch1, Foxc2, Foxo1, Frmd5, Glp2r, Hecw2, Hhip, Hsd17b6, Hsp90ab1, Il4i1, Itgb7, Ky, Lox, Lrrc27, Mmp13, Mrc1, Mtus1, Ndnf, Neb, Nkx2-2, Ninl, Ntn1, Pbx1, Pdzk1, Ppp3r2, Rab12, Rbm14, Reg3g, Ripk1, Ro60, Rpl9, Rpl9l1, Rpl9-ps18, Rpl9-ps20, Rpl9-ps28, S1pr2, Sec61g-ps3, Sft2d2, Shisal2b, Slc16a3, Slc16a6, Slc22a25, SLC22A9, Slc29a2, Slc39a10, Sorl1, Sox30, Srsf3, St6galnac4, Steap4, Sybu, Synpo2, Tcf19, Tenm2, Tiam2, Tk1, Trmt6, Ttc7b, Tut4, Vapb, Zfpm2 (PMID 17898221)
- A2ml1, Abca4, Acss1, Adamts19, Apol11a, Atf3, C2cd4d, Card11, Cd180, Cited4, Crispld1, Cyp19a1, Cyp2j10, Fam184b, Fcgr2b, Frem2, Gins3, Gjb5, Gli2, Gpr157, Hvcn1, Il16, Klhdc7a, Lgr5, Lsp1, Mab21l2, Nfkbiz, Otof, Pafah2, Pipox, Plek, Prom2, Sema3a, Sim2, Sla2, Slc12a8, Slc16a10, Slc16a8, Sntg2, Sulf1, Tchh, Tmem200b, Tnfsf10, Trim72, Wnt2, Wnt9b (PMID 27899881)
- Gabbr1, Gnb1, Htr2c, Igf2, Igfbp2, Kcnd2, Map2, Nefl, Nptxr, Npy, Pcp4, Pja2, Pld2, Tf (PMID 16076954)
- Fmr1, Gria1, Ube3a (PMID 24810662)
- Csnk2a1, Vegp2 (PMID 12117546)
- Bcl2 (PMID 19183502)
- Ccna2 (PMID 18593214)
- Drd2 (PMID 18305460)
- Gdnf (PMID 14622243)
- Myh6 (PMID 9455993)
- Ntrk2 (PMID 16423334)
- Oprm1 (PMID 12128154)
- Penk (PMID 12523490)
- Rgs4 (PMID 12270694)
- Sema6c (PMID 15691709)

Cocaine results in increased expression of protein:
- Ap2m1, Apoo, Arhgap1, Arpc1a, Cisd1, Clybl, mt-Co1, Cox6a1, Ctsd, Dlg2, Dync1li2, Exoc2, Fahd1, G6pd, Gdap1, Grb2, Higd1a, Itpr1, Kif3a, Lamp2, Ly6h, Mpc2, mt-Nd4, Ociad2, Ppp5c, Rnf14, Rps6ka5, Rtn4ip1, Slc17a6, Slc17a7, Slc18a2, Slc4a10, Snd1, Taldo1, Tbc1d24, Tmem14c, Uso1, Vps26b (PMID 25100957)
- Eif2ak3, Ern1, Hspa5 (PMID 17303341)
- Gria1, Grin1, Grin2b (PMID 11801363)
- Arc, Ptk2b (PMID 12117546)
- Bdnf, Egr1 (PMID 18311559)
- Cdk5, Cdk5r1 (PMID 11268215)
- Dlg4, Syn1 (PMID 19629758)
- Edn1, Ednra (PMID 17420087)
- Grin2a, Homer1 (PMID 19306440)
- Mapk1, Mapk3 (PMID 32312805)
- Mbd1, Mecp2 (PMID 16670375)
- Mir132, Mir212 (PMID 20711185)
- Bax (PMID 11392460)
- Bcl2 (PMID 17084983)
- Brd4 (PMID 26558777)
- Camk2a (PMID 14725635)
- Cat (PMID 14576513)
- Ccl2 (PMID 20354174)
- Crhr1 (PMID 17079348)
- Drd2 (PMID 11602327)
- Fos (PMID 10415707)
- Fosb (PMID 11391778)
- Gad1 (PMID 15295023)
- Hspa9 (PMID 12422371)
- Ilk (PMID 18702665)
- Nefh (PMID 19217266)
- Nos3 (PMID 19380615)
- Oprk1 (PMID 17621646)
- Pgr (PMID 17109827)
- Pomc (PMID 17001283)
- Prkca (PMID 12808488)
- Rasgrf1 (PMID 17931779)
- Scg2 (PMID 19918966)
- Th (PMID 18992788)
- Tnf (PMID 17635674)

Cocaine affects the expression of protein:
- Gria4, Grik2, Grik3, Grik5, Grin3a, Grin3b (PMID 15140200)
- Casp3, Casp9, Jun, Rel, Sp1 (PMID 16179556)
- Adora1, Cspg5, Grik1, Ntrk2 (PMID 12358776)
- Grin2a, Grm2, Grm3, Grm5 (PMID 19105975)
- Gria1, Gria2, Gria3 (PMID 12511956)
- Grin1, Grin2b, Nos1 (PMID 11032893)
- Cdk5, Th (PMID 12787079)
- Dlg4, Nptx2 (PMID 20534846)
- Drd2, Drd3 (PMID 20435100)
- Adrb1 (PMID 17513029)
- Bdnf (PMID 14973246)
- Crh (PMID 7796157)
- Drd1 (PMID 11602327)
- Fos (PMID 12379259)
- Fosb (PMID 20633205)
- Gabra1 (PMID 20826313)
- Gfap (PMID 12670315)
- Gjb1 (PMID 10510198)
- Gjd2 (PMID 16138316)
- Gpsm1 (PMID 15091342)
- Hcrtr2 (PMID 17623047)
- Homer1 (PMID 19118598)
- Oprm1 (PMID 10891866)
- Oxtr (PMID 15380831)
- Pdyn (PMID 14997015)
- Prkaca (PMID 15659224)
- Pvalb (PMID 15219666)
- S100b (PMID 8041492)
- Slc6a3 (PMID 11249581)

Cocaine results in decreased expression of protein:
- Arf4, Arhgap44, C1qbp, Csad, Cygb, Entpd2, Gdap1l1, Gyg1, Necab2, Psmb7, Septin8 (PMID 25100957)
- Cdk5, Cdk5r1 (PMID 16263094)
- Gfap, Th (PMID 11391778)
- Il6, Tnf (PMID 10864098)
- Slc1a2, Slc7a11 (PMID 19717140)
- Bcl2 (PMID 11392460)
- Drd1 (PMID 27129946)
- Drd2 (PMID 18305460)
- Gria1 (PMID 24810662)
- Hdac6 (PMID 32312805)
- Mbp (PMID 19217266)
- Nos3 (PMID 17420087)
- Nr3c1 (PMID 17689506)
- Prkce (PMID 15677681)
- Prl (PMID 12892653)
- Slc6a3 (PMID 16179556)

Cocaine results in increased activity of protein:
- Casp3, Casp9 (PMID 10604926)
- Drd2, Drd3 (PMID 19046384)
- Grm2, Grm3 (PMID 20416862)
- Nfkbia, Rela (PMID 19183502)
- Bax (PMID 17635674)
- Casp2 (PMID 16638611)
- Casp8 (PMID 11392460)
- Cat (PMID 29475069)
- Mpo (PMID 17420087)
- Nos1 (PMID 20477932)
- Xdh (PMID 17217956)

Cocaine results in increased phosphorylation of protein:
- Dusp1, Mapk3 (PMID 18822274)
- Akt1 (PMID 18702665)
- Bcl2 (PMID 19879923)
- Creb1 (PMID 16219028)
- Gphn (PMID 32312805)
- Gria1 (PMID 16794574)
- Grip1 (PMID 19439608)
- Ncf1 (PMID 15936005)

Cocaine affects the phosphorylation of protein:
- Mapk1, Mapk3 (PMID 15657599)
- Creb1 (PMID 18596687)
- Grin1 (PMID 12457264)
- Plcg1 (PMID 17618281)
- Ppp1r1b (PMID 15287884)

Cocaine results in decreased phosphorylation of protein:
- Gabbr2 (PMID 12716959)
- Gria1 (PMID 11268215)
- Grin2b (PMID 16794574)
- Nos3 (PMID 19380615)
- Prkce (PMID 15677681)

Cocaine affects the activity of protein:
- Drd3 (PMID 15100700)
- Htr1b (PMID 17074068)
- Htr2a (PMID 10773215)
- Prkaca (PMID 19457111)

Cocaine results in decreased activity of protein:
- Mapk1, Mapk3 (PMID 15365088)
- Grm2 (PMID 18673447)
- Rel (PMID 20477932)

Cocaine results in increased cleavage of protein:
- Parp1, Sptan1 (PMID 17084983)
- Casp3 (PMID 14741756)

Cocaine results in increased expression of protein alternative form:
- Fosb (PMID 15926929)
- Nacc1 (PMID 11906783)
- Pomc (PMID 8301594)

Cocaine deficiency results in increased expression of mRNA:
- Gsr, Hsp90aa1, Nr3c2 (PMID 22860061)

Cocaine results in increased expression of mRNA alternative form:
- Bcl2l1 (PMID 16076954)
- Snx27 (PMID 12740601)

Cocaine results in increased expression of:
- Atf4 (PMID 18593214)

Cocaine affects the expression of exon:
- Bdnf (PMID 20810894)

Cocaine affects the expression of:
- Drd2 (PMID 17544385)

Cocaine results in increased phosphorylation of:
- Eif2s1 (PMID 18593214)

Cocaine results in decreased expression of protein modified form:
- Fadd (PMID 18580876)

Cocaine results in increased expression of protein modified form:
- Jun (PMID 17635674)

Cocaine affects the localization of protein:
- Oprd1 (PMID 18417105)

Cocaine deficiency results in increased expression of protein:
- Smarca4 (PMID 27422367)

Interactions in context:
- [CP 94253 binds to and results in increased activity of 5-HT1B protein] which affects the susceptibility to Cocaine (PMID 19211971)
- [GR 127935 binds to and results in decreased activity of 5-HT1B protein] which results in decreased susceptibility to Cocaine (PMID 19211971)
- N-(3-(2-dimethylamino)ethoxy-4-methoxyphenyl)-2'-methyl-4'-(5-methyl-1,2,4-oxadiazol-3-yl)-(1,1'-biphenyl)-4-carboxamide affects the reaction [[CP 94253 binds to and results in increased activity of 5-HT1B protein] which affects the susceptibility to Cocaine] (PMID 19211971)
- [N-(3-(2-dimethylamino)ethoxy-4-methoxyphenyl)-2'-methyl-4'-(5-methyl-1,2,4-oxadiazol-3-yl)-(1,1'-biphenyl)-4-carboxamide binds to and results in decreased activity of 5-HT1B protein] which results in decreased susceptibility to Cocaine (PMID 19211971)
- Betaxolol affects the reaction [Cocaine affects the expression of ADRB1 protein] (PMID 18596687)
- Betaxolol inhibits the reaction [Cocaine affects the expression of ADRB1 protein] (PMID 17513029)
- Cocaine affects the reaction [ILK protein affects the phosphorylation of AKT1 protein] (PMID 18702665)
- [ALDH2 protein affects the abundance of Tetrahydropapaveroline] which affects the susceptibility to Cocaine (PMID 20729865)
- ALDH2 protein affects the reaction [Cocaine results in increased abundance of Dopamine] (PMID 20729865)
- [[CVT-10216 results in decreased activity of ALDH2 protein] which results in increased abundance of Tetrahydropapaveroline] inhibits the reaction [Cocaine results in increased abundance of and results in increased secretion of Dopamine] (PMID 20729865)
- Reserpine inhibits the reaction [Cocaine results in increased expression of ARC mRNA] (PMID 7722525)
- Cocaine inhibits the reaction [SK&F 81297 results in increased phosphorylation of ARPP19 protein] (PMID 11268215)
- Cocaine inhibits the reaction [SK&F 81297 results in increased phosphorylation of ARPP21 protein] (PMID 11268215)
- 6-methyl-2-(phenylethynyl)pyridine inhibits the reaction [Cocaine results in increased phosphorylation of BCL2 protein] (PMID 19879923)
- 7-(hydroxyimino)cyclopropan(b)chromen-1a-carbxoylic acid ethyl ester inhibits the reaction [Cocaine results in increased phosphorylation of BCL2 protein] (PMID 19879923)
- Dizocilpine Maleate inhibits the reaction [Cocaine results in increased phosphorylation of BCL2 protein] (PMID 19879923)
- ethyl 2-amino-6-bromo-4-(1-cyano-2-ethoxy-2-oxoethyl)-4H-chromene-3-carboxylate inhibits the reaction [Cocaine results in increased phosphorylation of BCL2 protein] (PMID 19879923)
- SCH 23390 inhibits the reaction [Cocaine results in increased phosphorylation of BCL2 protein] (PMID 19879923)
- BDNF mRNA results in decreased susceptibility to Cocaine (PMID 17194538)
- BDNF protein inhibits the reaction [Cocaine results in increased abundance of Amino Acids, Peptides, and Proteins] (PMID 19321768)
- BDNF protein results in decreased susceptibility to Cocaine (PMID 17194538)
- BDNF results in decreased susceptibility to Cocaine (PMID 20810894)
- Cocaine affects the activity of and affects the expression of BDNF protein (PMID 17618281)
- Cocaine affects the reaction [CREB1 modified form binds to BDNF promoter] (PMID 20810894)
- Cocaine affects the reaction [MECP2 protein affects the expression of BDNF protein] (PMID 20711185)
- Cocaine affects the reaction [MECP2 protein binds to and results in decreased activity of BDNF promoter] (PMID 20810894)
- Cocaine affects the reaction [MIR212 protein affects the expression of BDNF protein] (PMID 20711185)
- 7-chlorokynurenic acid inhibits the reaction [Cocaine results in increased phosphorylation of and results in increased activity of CAMK2A protein] (PMID 17609678)
- Cocaine promotes the reaction [DRD3 protein binds to CAMK2A protein] (PMID 19217379)
- Cocaine results in increased phosphorylation of and results in increased activity of CAMK2A protein (PMID 17609678)
- KN 93 inhibits the reaction [Cocaine promotes the reaction [DRD3 protein binds to CAMK2A protein]] (PMID 19217379)
- Sodium Benzoate promotes the reaction [Cocaine results in increased phosphorylation of and results in increased activity of CAMK2A protein] (PMID 17609678)
- Cocaine results in increased cleavage of and results in increased activity of CASP3 protein (PMID 19183502)
- [Heroin co-treated with Cocaine] results in increased activity of CASP3 protein (PMID 20600547)
- Heroin promotes the reaction [Cocaine results in increased activity of CASP3 protein] (PMID 20600547)
- SB 203580 inhibits the reaction [Cocaine results in increased activity of CASP3 protein] (PMID 15365088)
- SB 203580 inhibits the reaction [Cocaine results in increased activity of CASP9 protein] (PMID 15365088)
- CD81 protein results in increased susceptibility to Cocaine (PMID 15715673)
- CHRM5 mutant form results in decreased susceptibility to Cocaine (PMID 20393457)
- Cocaine inhibits the reaction [Nicotine results in increased activity of [CHRNA3 protein binds to CHRNB2 protein]] (PMID 10336510)
- Cocaine inhibits the reaction [Nicotine results in increased activity of [CHRNA4 protein binds to CHRNB2 protein]] (PMID 10336510)
- Betaxolol affects the reaction [Cocaine affects the phosphorylation of CREB1 protein] (PMID 18596687)
- Cocaine promotes the reaction [RPS6KA1 protein binds to CREB1 protein] (PMID 15470197)
- Cocaine results in increased phosphorylation of and results in increased activity of CREB1 protein (PMID 12595601)
- U 0126 inhibits the reaction [Cocaine results in increased phosphorylation of CREB1 protein] (PMID 16219028)
- Betaxolol affects the reaction [Cocaine affects the expression of CRH mRNA] (PMID 18596687)
- Cocaine affects the reaction [CRH protein affects the secretion of Excitatory Amino Acid Agents] (PMID 15930388)
- SCH 23390 affects the reaction [Cocaine affects the expression of CRH mRNA] (PMID 11597771)
- [[Cocaine results in increased expression of MIR212 mRNA] which results in increased activity of RAF1 protein] which results in increased expression of CRTC1 protein (PMID 20613834)
- Cocaine deficiency promotes the reaction [SMARCA4 protein binds to CTNNB1 promoter] (PMID 27422367)
- Minocycline inhibits the reaction [Cocaine results in increased secretion of CYCS protein] (PMID 21424555)
- CYP26B1 protein results in decreased susceptibility to Cocaine (PMID 27899881)
- Cocaine deficiency promotes the reaction [SMARCA4 protein binds to DBN1 promoter] (PMID 27422367)
- ILK mutant form inhibits the reaction [Cocaine results in increased expression of DLG4 protein] (PMID 19629758)
- [Cocaine co-treated with Cocaine deficiency] promotes the reaction [RUNX2 protein binds to DNM1L promoter] (PMID 30158054)
- [Cocaine affects the activity of PRKACA protein] which affects the phosphorylation of DPYSL2 protein (PMID 19457111)
- [anhydroecgonine methyl ester co-treated with Cocaine] results in decreased expression of DRD1 protein (PMID 27129946)
- Cocaine affects the reaction [SCH 23390 binds to DRD1 protein] (PMID 17161392)
- DRD1 protein affects the reaction [Cocaine results in increased expression of FOSB protein] (PMID 16674926)
- DRD1 protein affects the reaction [Cocaine results in increased expression of FOSB protein alternative form] (PMID 16674926)
- DRD1 protein affects the susceptibility to Cocaine (PMID 2213551)
- [SCH 23390 binds to and results in decreased activity of DRD1 protein] inhibits the reaction [Cocaine results in increased expression of FOS protein] (PMID 11421588)
- Cocaine affects the reaction [Spiperone binds to DRD2 protein] (PMID 17161392)
- Cocaine promotes the reaction [[DRD2 protein results in increased phosphorylation of TH protein] which results in increased abundance of Dopamine] (PMID 20729865)
- DRD2 protein affects the susceptibility to Cocaine (PMID 2213551)
- Methadone affects the reaction [Cocaine affects the expression of DRD2 mRNA] (PMID 18990547)
- Spiperone inhibits the reaction [Cocaine promotes the reaction [[DRD2 protein results in increased phosphorylation of TH protein] which results in increased abundance of Dopamine]] (PMID 20729865)
- 7-hydroxy-2-N,N-dipropylaminotetralin inhibits the reaction [Cocaine affects the activity of DRD3 protein] (PMID 15100700)
- DRD3 results in decreased susceptibility to Cocaine (PMID 16026479)
- 5,7-Dihydroxytryptamine inhibits the reaction [Cocaine results in increased expression of DUSP8 mRNA] (PMID 9813294)
- EGR1 results in increased susceptibility to Cocaine (PMID 16738229)
- NPPC protein inhibits the reaction [Cocaine results in increased expression of EGR1 mRNA] (PMID 11860464)
- [Cocaine co-treated with Cocaine deficiency] promotes the reaction [RUNX2 protein binds to EGR3 promoter] (PMID 30158054)
- 6-methyl-2-(phenylethynyl)pyridine inhibits the reaction [Cocaine results in increased expression of EIF2AK3 protein] (PMID 17303341)
- Dizocilpine Maleate inhibits the reaction [Cocaine results in increased expression of EIF2AK3 protein] (PMID 17303341)
- N-phenyl-7-(hydroxyimino)cyclopropa(b)chromen-1a-carboxamide inhibits the reaction [Cocaine results in increased expression of EIF2AK3 protein] (PMID 17303341)
- SCH 23390 inhibits the reaction [Cocaine results in increased expression of EIF2AK3 protein] (PMID 17303341)
- 6-methyl-2-(phenylethynyl)pyridine inhibits the reaction [Cocaine results in increased expression of ERN1 protein] (PMID 17303341)
- Dizocilpine Maleate inhibits the reaction [Cocaine results in increased expression of ERN1 protein] (PMID 17303341)
- N-phenyl-7-(hydroxyimino)cyclopropa(b)chromen-1a-carboxamide inhibits the reaction [Cocaine results in increased expression of ERN1 protein] (PMID 17303341)
- SCH 23390 inhibits the reaction [Cocaine results in increased expression of ERN1 protein] (PMID 17303341)
- Raclopride affects the reaction [Cocaine affects the expression of FADD protein] (PMID 18580876)
- Alcohols promotes the reaction [Cocaine results in increased expression of FOS protein] (PMID 11882344)
- Baclofen inhibits the reaction [Cocaine results in increased expression of FOS protein] (PMID 16930414)
- Chloral Hydrate inhibits the reaction [Cocaine results in increased expression of FOS protein] (PMID 15219685)
- Cocaine promotes the reaction [Cocaine results in increased expression of FOS mRNA] (PMID 12786985)
- Cocaine promotes the reaction [Ethanol results in increased expression of FOS protein] (PMID 14741756)
- Cocaine promotes the reaction [[SK&F 81297 co-treated with Quinpirole] results in increased expression of FOS protein] (PMID 12122080)
- Dizocilpine Maleate inhibits the reaction [Cocaine results in increased expression of FOS protein] (PMID 11421588, 18822274)
- ecopipam inhibits the reaction [Cocaine results in increased expression of FOS protein] (PMID 11172061)
- Ethanol promotes the reaction [Cocaine results in increased expression of FOS protein] (PMID 14741756)
- [Morphine co-treated with Cocaine] affects the expression of FOS (PMID 10814832)
- Muscimol inhibits the reaction [Cocaine results in increased expression of FOS protein] (PMID 16930414)
- NPPC protein inhibits the reaction [Cocaine results in increased expression of FOS mRNA] (PMID 11860464)
- Reserpine inhibits the reaction [Cocaine results in increased expression of FOS protein] (PMID 2118661)
- SCH 23390 inhibits the reaction [Cocaine results in increased expression of FOS protein] (PMID 11172061, 11421588, 18822274)
- Urethane inhibits the reaction [Cocaine results in increased expression of FOS protein] (PMID 15219685)
- volinanserin inhibits the reaction [Cocaine results in increased expression of FOS protein] (PMID 16300424)
- SCH 23390 inhibits the reaction [Cocaine results in increased expression of FOSB protein] (PMID 16674926, 18822274)
- SCH 23390 inhibits the reaction [Cocaine results in increased expression of FOSB protein alternative form] (PMID 16674926)
- Cocaine inhibits the reaction [gamma-Aminobutyric Acid results in increased activity of [GABRA1 protein binds to GABRB2 protein binds to GABRG2 protein]] (PMID 32209479)
- Cocaine affects the phosphorylation of and affects the expression of GABRB3 protein (PMID 20826313)
- Cocaine inhibits the reaction [Clonidine results in increased secretion of GH1 protein] (PMID 15099682)
- Cocaine inhibits the reaction [Glycine results in increased activity of GLRA1 protein] (PMID 32209479)
- Dronabinol inhibits the reaction [Cocaine inhibits the reaction [Glycine results in increased activity of GLRA1 protein]] (PMID 32209479)
- [Cocaine affects the activity of PRKACA protein] which affects the phosphorylation of GNAO1 protein alternative form (PMID 19457111)
- (3R)-((2,3-dihydro-5-methyl-3-((4-morpholinyl)methyl)pyrrolo-(1,2,3-de)-1,4-benzoxazin-6-yl)(1-naphthalenyl))methanone promotes the reaction [Cocaine results in increased phosphorylation of GPHN protein] (PMID 32312805)
- 6-methyl-2-(phenylethynyl)pyridine affects the reaction [Cocaine affects the phosphorylation of GRIA1 protein] (PMID 17680995)
- Cocaine affects the phosphorylation of and affects the expression of GRIA1 protein (PMID 17680995)
- Cocaine results in increased phosphorylation of and results in increased transport of GRIA1 protein (PMID 18278040)
- Dizocilpine Maleate inhibits the reaction [Cocaine results in increased expression of GRIA1 protein] (PMID 11801363)
- GRIA1 protein affects the susceptibility to Cocaine (PMID 11801363, 18430032)
- GRIA1 protein mutant form results in decreased susceptibility to Cocaine (PMID 14684464)
- GRIA1 protein results in increased susceptibility to Cocaine (PMID 14684464)
- GRIA1 results in decreased susceptibility to Cocaine (PMID 12511956)
